Organism: Thermococcus kodakarensis (strain ATCC BAA-918 / JCM 12380 / KOD1) (Pyrococcus kodakaraensis (strain KOD1))

Member: GTP cyclohydrolase MptA, gene mptA (TK0793), UniProt Q5JH75, EC 3.5.4.39
  GTP + H2O = 7,8-dihydroneopterin 2',3'-cyclic phosphate + formate + diphosphate + H(+) [RHEA:25860]
  Cofactors: Fe(2+)
  Evidence for the pathway: by sequence model

Pathway: 5,6,7,8-tetrahydromethanopterin biosynthesis (cofactor biosynthesis) in Thermococcus kodakarensis (strain ATCC BAA-918 / JCM 12380 / KOD1) (Pyrococcus kodakaraensis (strain KOD1)).
